A logical model (Homo sapiens)

- MY: symbol sa1561; levels 0-1; UniProt ?query=my
- actin organization_phenotype: symbol sa1562; levels 0-1
- GTPase: symbol sa1567; levels 0-1
- CAMK2: symbol sa1570; levels 0-1; UniProt Q13554 CAMK2B
- WNT_rna: symbol sa1581; levels 0-1; UniProt O00755 WNT7A; UniProt P41221 WNT5A; UniProt P56704 WNT3A; UniProt P04628 WNT1; UniProt ?query=wnt
- WNT: symbol sa1583; levels 0-1; UniProt O00755 WNT7A; UniProt P41221 WNT5A; UniProt P56704 WNT3A; UniProt P04628 WNT1; UniProt ?query=wnt
- CHRM1: symbol sa1586; levels 0-1; fixed; UniProt P11229 CHRM1
- PPARG_rna: symbol sa1589; levels 0-1; UniProt P37231 PPARG
- ESR1: symbol sa1590; levels 0-1; fixed; UniProt P03372 ESR1
- CCND1_rna: symbol sa1592; levels 0-1; UniProt Q6FI00
- ST8SIA1_rna: symbol sa1596; levels 0-1; UniProt Q92185 ST8SIA1
- RTK: symbol sa1598; levels 0-1; fixed; UniProt Q08345 DDR1
- NFKBI_neuron: symbol sa1601; levels 0-1; UniProt P25963 NFKBIA
- glucocorticoid_simple_molecule: symbol sa1602; levels 0-1; fixed
- NF-KB responsive_phenotype: symbol sa1604; levels 0-1
- IGF1R: symbol sa1605; levels 0-1; UniProt P08069 IGF1R
- INSR: symbol sa1606; levels 0-1; fixed; UniProt P06213 INSR
- AKT1: symbol sa1608; levels 0-1; UniProt Q96B36 AKT1S1; UniProt P31749 AKT1
- DAB1_neuron: symbol sa1611; levels 0-1; fixed; UniProt O75553 DAB1
- SFK: symbol sa1613; levels 0-1
- DAB1_neuron: symbol sa1614; levels 0-1; UniProt O75553 DAB1
- VLDLR: symbol sa1615; levels 0-1; fixed; UniProt P98155 VLDLR
- LRP8: symbol sa1616; levels 0-1; fixed; UniProt Q14114 LRP8
- cytoaarchitectural integrity_phenotype: symbol sa1628; levels 0-1
- axonal transport_phenotype: symbol sa1629; levels 0-1
- synaptic plasticity_phenotype: symbol sa1630; levels 0-1
- GNB2L1: symbol sa1631; levels 0-1; fixed; UniProt P63244 RACK1
- PKC response_phenotype: symbol sa1632; levels 0-1
- GPCR: symbol sa1635; levels 0-1; fixed; UniProt Q9UJ42 GPR160
- MAP2K1: symbol sa1650; levels 0-1; UniProt Q02750 MAP2K1
- PEBP1: symbol sa1651; levels 0-1; fixed; UniProt P30086 PEBP1
- RAF1_neuron: symbol sa1652; levels 0-1; UniProt P04049 RAF1
- ATG13_phosphorylated_phosphorylated_phosphorylated: symbol sa1661; levels 0-1; fixed; UniProt O75143 ATG13
- nutrient rich condition_phenotype: symbol sa1664; levels 0-1; fixed
- MTOR: symbol sa1669; levels 0-1; UniProt P42345 MTOR
- phosphatase: symbol sa1670; levels 0-1
- starvation condition_phenotype: symbol sa1671; levels 0-1; fixed
- autophagy induction_phenotype: symbol sa1677; levels 0-1
- IL6_microglia: symbol sa1748; levels 0-1; UniProt P08887 IL6R; UniProt P05231 IL6
- IL6_microglia: symbol sa1750; levels 0-1; UniProt P08887 IL6R; UniProt P05231 IL6
- NFKB responsive genes: symbol sa1755; levels 0-1
- PK: symbol sa1809; levels 0-1; UniProt ?query=pkc; UniProt P14618 PKM
- SPHK1: symbol sa1823; levels 0-1; UniProt Q9NYA1 SPHK1
- sphingosine_simple_molecule: symbol sa1824; levels 0-1
- ceramide_simple_molecule: symbol sa1825; levels 0-1
- ceramidase: symbol sa1826; levels 0-1; fixed
- SMPD: symbol sa1827; levels 0-1; UniProt O60906 SMPD2; UniProt ?query=smpd
- sphingomyelin: symbol sa1829; levels 0-1
- MAP2K: symbol sa1832; levels 0-1; UniProt O14733 MAP2K7; UniProt P52564 MAP2K6; UniProt P45985 MAP2K4; UniProt P46734 MAP2K3; UniProt Q02750 MAP2K1; UniProt ?query=map2k
- AP1_nucleus: symbol sa1834; levels 0-1; UniProt P05412 JUN
- O2_simple_molecule_neuron: symbol sa1835; levels 0-1; fixed
- superoxide anion_simple_molecule_neuron: symbol sa1836; levels 0-1
- H2O2_simple_molecule_neuron: symbol sa1837; levels 0-1; PubChem 784
- SOD: symbol sa1838; levels 0-1; fixed; UniProt ?query=sod
- hydroxyl radical_simple_molecule: symbol sa1839; levels 0-1
- superoxide_simple_molecule: symbol sa1840; levels 0-1
- PUFA_simple_molecule: symbol sa1841; levels 0-1; fixed
- LOO_simple_molecule: symbol sa1842; levels 0-1
- lipid-radical cycles_phenotype: symbol sa1843; levels 0-1
- activation of membrane proteins_phenotype: symbol sa1845; levels 0-1
- destruction of membranes_phenotype: symbol sa1846; levels 0-1
- aldehydes_phenotype: symbol sa1847; levels 0-1
- IRS: symbol sa1851; levels 0-1; UniProt P35568 IRS1; UniProt Q9Y4H2 IRS2; UniProt ?query=irs
- FOXO: symbol sa1853; levels 0-1; UniProt Q12778 FOXO1; UniProt ?query=foxo
- PTEN: symbol sa1856; levels 0-1; UniProt P60484 PTEN
- IFI44: symbol sa1858; levels 0-1; fixed; UniProt Q8TCB0 IFI44
- HMGCRI: symbol sa1861; levels 0-1; fixed
- DMAPP_simple_molecule: symbol sa1863; levels 0-1
- TRNAU1_rna_don't care: symbol sa1865; levels 0-1
- OSC inhibitor: symbol sa1868; levels 0-1; fixed
- 7-dehydrocholesterol_simple_molecule: symbol sa1869; levels 0-1
- RAC1: symbol sa1870; levels 0-1; fixed; UniProt P63000 RAC1
- RHOA_neuron: symbol sa1871; levels 0-1; fixed; UniProt P61586 RHOA
- GPP_simple_molecule: symbol sa1872; levels 0-1
- CDC42: symbol sa1873; levels 0-1; fixed; UniProt P60953 CDC42
- PGGT1B_neuron: symbol sa1874; levels 0-1; fixed; UniProt P53609 PGGT1B
- RAS_neuron: symbol sa1882; levels 0-1; fixed; UniProt ?query=ras
- FNTA: symbol sa1883; levels 0-1; UniProt P49354 FNTA
- SRI: symbol sa1892; levels 0-1; fixed; UniProt P30626 SRI
- CAPN2: symbol sa1894; levels 0-1; fixed; UniProt P17655 CAPN2
- ORAI1: symbol sa1896; levels 0-1; fixed; UniProt Q96D31 ORAI1
- KCNIP3: symbol sa1898; levels 0-1; fixed; UniProt Q9Y2W7 KCNIP3
- CIB1: symbol sa1901; levels 0-1; fixed; UniProt Q99828 CIB1
- ARL4C: symbol sa1907; levels 0-1; UniProt P56559 ARL4C
- PPP3: symbol sa1910; levels 0-1; UniProt ?query=ppp
- NFAT: symbol sa1913; levels 0-1; UniProt ?query=nfat
- ZAP70: symbol sa1923; levels 0-1; fixed; UniProt P43403 ZAP70
- EIF2AK3_phosphorylated_endoplasmic reticulum(ER): symbol sa1930; levels 0-1; UniProt Q9NZJ5 EIF2AK3
- EIF2A_phosphorylated: symbol sa1932; levels 0-1; UniProt Q9NZJ5 EIF2AK3; UniProt Q9BY44 EIF2A
- selective chaperone translation_phenotype: symbol sa1933; levels 0-1
- XBP1: symbol sa1935; levels 0-1; UniProt P17861 XBP1
- HSPA5_rna: symbol sa1940; levels 0-1; UniProt P11021 HSPA5
- HSPA5: symbol sa1941; levels 0-1; UniProt P11021 HSPA5
- PSEN_phosphorylated: symbol sa1942; levels 0-1; UniProt Q9NZ42 PSENEN; UniProt P49768 PSEN1; UniProt ?query=psen
- HMGCS: symbol sa1943; levels 0-1; fixed; UniProt Q01581 HMGCS1
- GGTI: symbol sa1944; levels 0-1; fixed
- PGGT1B_neuron: symbol sa1945; levels 0-1; UniProt P53609 PGGT1B
- NFKB responsive genes_rna_nucleus: symbol sa2019; levels 0-1
- HAT1: symbol sa2020; levels 0-1; UniProt O14929 HAT1
- LAG3: symbol sa2021; levels 0-1; fixed; UniProt P18627 LAG3
- NICD_neuron: symbol sa2048; levels 0-1; UniProt P46531 NOTCH1
- TSC: symbol sa2052; levels 0-1; UniProt ?query=tsc
- RHEB: symbol sa2054; levels 0-1; UniProt Q15382 RHEB
- FKBP8: symbol sa2056; levels 0-1; UniProt Q14318 FKBP8
- AKT1S1: symbol sa2060; levels 0-1; UniProt Q96B36 AKT1S1
- PRKAA2: symbol sa2064; levels 0-1; UniProt P54646 PRKAA2
- STK11: symbol sa2066; levels 0-1; fixed; UniProt Q15831 STK11
- NF1: symbol sa2067; levels 0-1; fixed; UniProt P21359 NF1
- RPS6KA1: symbol sa2069; levels 0-1; UniProt Q15418 RPS6KA1
- PCSK1: symbol sa2071; levels 0-1; fixed; UniProt P29120 PCSK1
- PSMD9: symbol sa2073; levels 0-1; UniProt O00233 PSMD9
- HIF: symbol sa2075; levels 0-1; UniProt ?query=hif
- VHL: symbol sa2076; levels 0-1; fixed; UniProt P40337 VHL
- VEGFA: symbol sa2078; levels 0-1; UniProt P15692 VEGFA
- EIF4EBP1: symbol sa2080; levels 0-1; UniProt Q13541 EIF4EBP1
- RPS6KB: symbol sa2082; levels 0-1; UniProt ?query=rps6kb
- TF: symbol sa2083; levels 0-1; UniProt ?query=tfr; UniProt Q12800 TFCP2; UniProt P02787 TF
- TFR: symbol sa2086; levels 0-1; fixed; UniProt ?query=tfr
- DMRT1: symbol sa2091; levels 0-1; fixed; UniProt Q9Y5R6 DMRT1
- Unknown receptor_unknown_neuron: symbol sa2097; levels 0-1; fixed
- cGMP_simple_molecule: symbol sa2102; levels 0-1
- GTP_simple_molecule: symbol sa2103; levels 0-1; fixed
- PRKG1: symbol sa2104; levels 0-1; UniProt Q13976 PRKG1
- KCN: symbol sa2106; levels 0-1; UniProt Q9Y2W7 KCNIP3; UniProt Q16322 KCNA10
- Unknown receptor_unknown_neuron: symbol sa2109; levels 0-1; fixed
- IK_unknown: symbol sa2120; levels 0-1; UniProt Q32ND9; UniProt A1L159
- ATP2: symbol sa2126; levels 0-1; fixed; UniProt ?query=atp2a
- ATP1: symbol sa2131; levels 0-1; UniProt P18858 LIG1
- Na+_ion_neuron: symbol sa2132; levels 0-1
- AmyloidB fibril: symbol sa2153; levels 0-1
- depolarization_phenotype: symbol sa2158; levels 0-1
- GRI: symbol sa2160; levels 0-1; fixed
- CACNA1: symbol sa2161; levels 0-1
- TX_simple_molecule: symbol sa2166; levels 0-1; UniProt P10599 TXN
- ALOX: symbol sa2167; levels 0-1; fixed; UniProt ?query=alox
- oxyradical_simple_molecule: symbol sa2169; levels 0-1
- PLA2G1B: symbol sa2170; levels 0-1; UniProt P04054 PLA2G1B
- H2O_simple_molecule_neuron: symbol sa2173; levels 0-1; PubChem 962
- CAT: symbol sa2174; levels 0-1; fixed; UniProt P04040 CAT
- GSR: symbol sa2175; levels 0-1; fixed; UniProt P00390 GSR
- GSSG_simple_molecule: symbol sa2176; levels 0-1
- GSH_simple_molecule: symbol sa2177; levels 0-1
- GPX: symbol sa2178; levels 0-1; fixed; UniProt ?query=gpx
- superoxide anion_simple_molecule_mitochondria: symbol sa2179; levels 0-1
- HNE_simple_molecule: symbol sa2181; levels 0-1
- LO_simple_molecule: symbol sa2183; levels 0-1; UniProt P28300 LOX
- ABL: symbol sa2195; levels 0-1; fixed; UniProt ?query=abl
- MAPK8IP1: symbol sa2201; levels 0-1; fixed; UniProt Q9UQF2 MAPK8IP1
- SHC1: symbol sa2204; levels 0-1; fixed; UniProt P29353 SHC1
- STXBP1: symbol sa2211; levels 0-1; UniProt P61764 STXBP1
- CASK: symbol sa2213; levels 0-1; UniProt O14936 CASK
- STX: symbol sa2215; levels 0-1; UniProt P61764 STXBP1; UniProt Q92186 ST8SIA2
- synaptic vesicle release_phenotype: symbol sa2216; levels 0-1
- LIN7: symbol sa2218; levels 0-1; UniProt ?query=lin7
- protein trafficking_phenotype: symbol sa2219; levels 0-1
- BAD_neuron: symbol sa2223; levels 0-1; UniProt Q92934 BAD
- CHRFAM7A: symbol sa2229; levels 0-1; fixed; UniProt Q494W8 CHRFAM7A
- IGF1: symbol sa2230; levels 0-1; fixed; UniProt P08069 IGF1R; UniProt P05019 IGF1
- TNF_microglia: symbol sa2240; levels 0-1; fixed; UniProt P01375 TNF; UniProt O75509 TNFRSF21; UniProt P19438 TNFRSF1A; UniProt P01374 LTA
- TNF_microglia: symbol sa2241; levels 0-1; UniProt P01375 TNF; UniProt O75509 TNFRSF21; UniProt P19438 TNFRSF1A; UniProt P01374 LTA
- APPBP1: symbol sa2246; levels 0-1; fixed; UniProt Q13564 NAE1
- APBB1: symbol sa2247; levels 0-1; fixed; UniProt O00213 APBB1
- FADD: symbol sa2248; levels 0-1; fixed; UniProt Q13158 FADD
- PTGS2_neuron: symbol sa2249; levels 0-1; UniProt P35354 PTGS2
- PTGS2_neuron: symbol sa2252; levels 0-1; UniProt P35354 PTGS2
- COX: symbol sa2255; levels 0-1; UniProt P35354 PTGS2; UniProt ?query=cox
- GAPDH: symbol sa2256; levels 0-1; fixed; UniProt P04406 GAPDH
- ACHE: symbol sa2262; levels 0-1; fixed; UniProt P22303 ACHE
- APBA1: symbol sa2267; levels 0-1; fixed; UniProt Q02410 APBA1
- biphosphonate_simple_molecule: symbol sa2280; levels 0-1; fixed
- DAG_simple_molecule_neuron: symbol sa2281; levels 0-1
- DAG_simple_molecule_neuron: symbol sa2283; levels 0-1
- FTI_simple_molecule: symbol sa2284; levels 0-1; fixed
- BCHE: symbol sa2289; levels 0-1; fixed; UniProt P06276 BCHE
- zaragozic acid_simple_molecule: symbol sa2295; levels 0-1; fixed
- AKT1_phosphorylated_phosphorylated: symbol sa2301; levels 0-1; UniProt Q96B36 AKT1S1; UniProt P31749 AKT1
- Unknown TF: symbol sa2313; levels 0-1
- RARE target genes_rna: symbol sa2315; levels 0-1
- PLCG: symbol sa2320; levels 0-1; UniProt ?query=plcg
- release free radicals_phenotype: symbol sa2325; levels 0-1
- learning and memory_phenotype: symbol sa2326; levels 0-1
- CASP2_neuron: symbol sa2327; levels 0-1; UniProt P42575 CASP2
- 60S: symbol sa2328; levels 0-1; UniProt ?query=ribosomal+protein
- Abnormal ceramide accumulation_phenotype: symbol sa2331; levels 0-1
- MAPT _neuron: symbol sa2348; levels 0-1; fixed
- Cell membrane_phenotype: symbol sa2349; levels 0-1; fixed
- PS exposure_phenotype: symbol sa2350; levels 0-1
- Abnormal cell function_phenotype: symbol sa2351; levels 0-1
- GRIA: symbol sa2357; levels 0-1; fixed; UniProt ?query=gria
- C31: symbol sa2362; levels 0-1
- MAPT: symbol sa2363; levels 0-1; fixed; UniProt P10636 MAPT
- 50kDa fragment: symbol sa2364; levels 0-1
- Ubiquinone_simple_molecule: symbol sa2367; levels 0-1
- LCK: symbol sa2374; levels 0-1; fixed; UniProt P06239 LCK
- mutant PSEN: symbol sa2376; levels 0-1
- inflammatory response_phenotype: symbol sa2377; levels 0-1
- PTGS: symbol sa2378; levels 0-1; fixed; UniProt P35354 PTGS2; UniProt ?query=ptgs
- processing_phenotype: symbol sa2392; levels 0-1
- excitotoxin_simple_molecule: symbol sa2410; levels 0-1
- NO_simple_molecule_microglia: symbol sa2411; levels 0-1
- TNF_microglia: symbol sa2412; levels 0-1; UniProt P01375 TNF; UniProt O75509 TNFRSF21; UniProt P19438 TNFRSF1A; UniProt P01374 LTA
- TNFB: symbol sa2414; levels 0-1; UniProt P01374 LTA
- NUDT6: symbol sa2416; levels 0-1; UniProt P53370 NUDT6
- neurotoxin_phenotype: symbol sa2418; levels 0-1
- ROS_simple_molecule_microglia: symbol sa2419; levels 0-1
- ROS production_phenotype: symbol sa2420; levels 0-1; fixed
- Unknown receptor_unknown_neuron: symbol sa2433; levels 0-1; fixed
- GSK3B: symbol sa2435; levels 0-1; UniProt P49841 GSK3B
- ACh production_phenotype: symbol sa2436; levels 0-1
- NFKB_neuron: symbol sa2441; levels 0-1; UniProt P25963 NFKBIA; UniProt P19838 NFKB1
- sphingomyelin_hydroxylated: symbol sa2444; levels 0-1
- AA production_phenotype: symbol sa2446; levels 0-1; fixed
- HMGB1: symbol sa2450; levels 0-1; UniProt P09429 HMGB1
- MIF: symbol sa2451; levels 0-1; UniProt P14174 MIF
- IL6_neuron: symbol sa2452; levels 0-1; UniProt P08887 IL6R; UniProt P05231 IL6
- TNF_neuron: symbol sa2454; levels 0-1; UniProt P01375 TNF; UniProt O75509 TNFRSF21; UniProt P19438 TNFRSF1A; UniProt P01374 LTA
- G2/M checkpoint_phenotype: symbol sa2460; levels 0-1
- G1/S checkpoint_phenotype: symbol sa2461; levels 0-1
- phosphatidylcholine_simple_molecule: symbol sa2472; levels 0-1; fixed
- AA_simple_molecule_neuron: symbol sa2474; levels 0-1
- Eicosanoid_simple_molecule: symbol sa2475; levels 0-1
- Ca2+ increase_phenotype: symbol sa2478; levels 0-1; fixed
- oxidative stress_phenotype_neuron: symbol sa2479; levels 0-1; fixed
- Mitochondrial dysfunction_phenotype_neuron: symbol sa2480; levels 0-1
- Caspase cascade_phenotype: symbol sa2481; levels 0-1
- Apoptosis_phenotype: symbol sa2484; levels 0-1
- ceramide-1-P_simple_molecule: symbol sa2485; levels 0-1
- Proinflammetion_phenotype: symbol sa2486; levels 0-1
- PLA2G4A: symbol sa2487; levels 0-1; fixed; UniProt P47712 PLA2G4A
- COX : symbol sa2493; levels 0-1; fixed
- LOX: symbol sa2494; levels 0-1; fixed; UniProt P28300 LOX
- TLR4: symbol sa2503; levels 0-1; UniProt O00206 TLR4
- RAGE: symbol sa2516; levels 0-1; fixed; UniProt Q9UQ07 MOK
- IL6_rna: symbol sa2527; levels 0-1; UniProt P08887 IL6R; UniProt P05231 IL6
- IL1B_rna_microglia: symbol sa2530; levels 0-1; UniProt P01584 IL1B
- IL1B_microglia: symbol sa2531; levels 0-1; UniProt P01584 IL1B
- TNFA_rna_microglia: symbol sa2533; levels 0-1; UniProt P01375 TNF
- TNFA_microglia: symbol sa2534; levels 0-1; UniProt P01375 TNF
- AP1_microglia: symbol sa2536; levels 0-1; UniProt P05412 JUN
- NFKB_microglia: symbol sa2538; levels 0-1; UniProt P25963 NFKBIA; UniProt P19838 NFKB1
- activate microglia_phenotype: symbol sa2539; levels 0-1
- speck-like protein: symbol sa2543; levels 0-1
- NALP: symbol sa2545; levels 0-1; fixed; UniProt Q9C000 NLRP1; UniProt Q96P20 NLRP3; UniProt ?query=nalp
- AmyloidB_microglia: symbol sa2546; levels 0-1
- IL1B_rna_astrocyte: symbol sa2554; levels 0-1; UniProt P01584 IL1B
- IL1B_astrocyte: symbol sa2555; levels 0-1; UniProt P01584 IL1B
- TNFA_rna_astrocyte: symbol sa2557; levels 0-1; UniProt P01375 TNF
- TNFA_astrocyte: symbol sa2558; levels 0-1; UniProt P01375 TNF
- AP1_astrocyte: symbol sa2559; levels 0-1; fixed; UniProt P05412 JUN
- NFKB_astrocyte: symbol sa2560; levels 0-1; fixed; UniProt P25963 NFKBIA; UniProt P19838 NFKB1
- activate astrocyte_phenotype: symbol sa2561; levels 0-1
- IL1B_neuron: symbol sa2573; levels 0-1; UniProt P01584 IL1B
- TNFA_neuron: symbol sa2574; levels 0-1; UniProt P01375 TNF
- FPRL1_microglia: symbol sa2590; levels 0-1; UniProt P25090 FPR2
- FPRL1_microglia: symbol sa2591; levels 0-1; UniProt P25090 FPR2
- lipoxin A4_simple_molecule: symbol sa2594; levels 0-1; fixed
- phospholipase A2: symbol sa2595; levels 0-1; fixed
- phospholipase C: symbol sa2596; levels 0-1; fixed
- phospholipase D: symbol sa2597; levels 0-1; fixed
- AmyloidB1-42_microglia: symbol sa2598; levels 0-1
- unknown_unknown_microglia: symbol sa2601; levels 0-1; fixed
- chemotaxis_simple_molecule: symbol sa2602; levels 0-1
- phagocytosis_phenotype: symbol sa2603; levels 0-1
- FPRL1_rna: symbol sa2606; levels 0-1; UniProt P25090 FPR2
- INFG: symbol sa2609; levels 0-1; fixed
- cytokines: symbol sa2613; levels 0-1
- unknown_unknown_microglia: symbol sa2614; levels 0-1; fixed
- AmyloidB deposit_phenotype: symbol sa2621; levels 0-1
- proinflammation_phenotype: symbol sa2622; levels 0-1
- cell surviving response_phenotype: symbol sa2623; levels 0-1
- IRF: symbol sa2625; levels 0-1; UniProt ?query=irf
- NFKB_microglia: symbol sa2626; levels 0-1; UniProt P25963 NFKBIA; UniProt P19838 NFKB1
- TLRs: symbol sa2627; levels 0-1; fixed
- inflammation_phenotype: symbol sa2628; levels 0-1
- NLRs: symbol sa2629; levels 0-1; fixed
- NALP3: symbol sa2630; levels 0-1; UniProt Q96P20 NLRP3
- K+_ion: symbol sa2632; levels 0-1; fixed
- CASP1_microglia: symbol sa2634; levels 0-1; UniProt Q6UXS9 CASP12; UniProt P29466 CASP1
- RIPK2: symbol sa2642; levels 0-1; UniProt O43353 RIPK2
- NOD1: symbol sa2643; levels 0-1; fixed; UniProt Q9Y239 NOD1
- NOD2: symbol sa2644; levels 0-1; fixed; UniProt Q9HC29 NOD2
- MAPK signaling pathway_phenotype: symbol sa2685; levels 0-1
- neurotoxic effect_phenotype: symbol sa2686; levels 0-1
- CREB: symbol sa2755; levels 0-1; UniProt ?query=creb
- PP1: symbol sa2756; levels 0-1; UniProt P50391 NPY4R
- CN: symbol sa2762; levels 0-1
- AmyloidB_neuron: symbol sa2763; levels 0-1; fixed
- Ca2+_ion_neuron: symbol sa2764; levels 0-1
- Na+_ion_neuron: symbol sa2766; levels 0-1
- AMPAR: symbol sa2769; levels 0-1; UniProt ?query=ampar
- AMPAR : symbol sa2770; levels 0-1; fixed
- NMDAR_neuron: symbol sa2771; levels 0-1; fixed; UniProt ?query=nmdar
- NMDAR_neuron: symbol sa2772; levels 0-1; UniProt ?query=nmdar
- NR1/NR2BR: symbol sa2774; levels 0-1
- FYN_neuron: symbol sa2775; levels 0-1; fixed; UniProt P06241 FYN
- PSD95: symbol sa2776; levels 0-1; fixed; UniProt P78352 DLG4
- IRS1: symbol sa2799; levels 0-1; fixed; UniProt P35568 IRS1
- IRS2: symbol sa2800; levels 0-1; fixed; UniProt Q9Y4H2 IRS2
- FOXO1: symbol sa2814; levels 0-1; UniProt Q12778 FOXO1
- glucose_simple_molecule: symbol sa2816; levels 0-1
- Glc6P_simple_molecule: symbol sa2817; levels 0-1
- Fru6P_simple_molecule: symbol sa2818; levels 0-1
- GlcNH26P_simple_molecule: symbol sa2819; levels 0-1
- GlcNAc6P_simple_molecule: symbol sa2820; levels 0-1
- GlcNAc1P_simple_molecule: symbol sa2821; levels 0-1
- UDP-GlcNAc_simple_molecule: symbol sa2822; levels 0-1
- GLUT1: symbol sa2823; levels 0-1; fixed; UniProt P11166 SLC2A1
- GLUT3: symbol sa2824; levels 0-1; fixed; UniProt P11169 SLC2A3
- GLUT: symbol sa2826; levels 0-1; UniProt P11169 SLC2A3; UniProt P11166 SLC2A1; UniProt ?query=glut
- PKC: symbol sa2828; levels 0-1; UniProt ?query=pkc
- Hexokinase: symbol sa2829; levels 0-1; fixed
- Phosphoglucose isomerase: symbol sa2830; levels 0-1; fixed
- Glucosamine-6-phosphate acetyl transferase: symbol sa2831; levels 0-1; fixed
- GFAT: symbol sa2832; levels 0-1; fixed; UniProt Q06210 GFPT1
- MAPT _neuron: symbol sa2834; levels 0-1; fixed
- O-GlcNAcylated MAPT: symbol sa2835; levels 0-1
- Phospho-N-acetylglucosamine mutase: symbol sa2839; levels 0-1; fixed
- Uridine di-phospho-N-acetylglucosamine pyrophosphorylase: symbol sa2840; levels 0-1; fixed
- OGT: symbol sa2841; levels 0-1; fixed; UniProt O15294 OGT
- sphingoshine1-P_simple_molecule: symbol sa2864; levels 0-1

Logical rules
- PSPHL-APP-APBB1-DAB-ENAH-cytoskelton_complex: level 1 if sa32 = 1 and sa1261 = 1; otherwise 0
   inputs: APP_neuron (activates), DAB (activates)
   PMID 10799711, PMID 12927332
- G-Secretase_complex: level 1 if sa1412 = 1; otherwise 0
   inputs: PSEN_neuron (activates)
   PMID 15024710
- TNFRSF1A-FADD-CASP8_complex: level 1 if sa63 = 1 and sa2248 = 1; otherwise 0
   inputs: TNFRSF1A_neuron (sa63) (activates), FADD (activates)
   PMID 11145007, PMID 15033800, PMID 15033800
- TNFRSF1A-FADD_complex: level 1 if csa5 = 1; otherwise 0
   inputs: TNFRSF1A-FADD-CASP8_complex (activates)
   PMID 15033800, PMID 11145007
- ITPR-IP3_complex: level 1 if sa2376 = 1 or csa224 = 1 or csa158 = 1; otherwise 0
   inputs: mutant PSEN (activates), KCNIP3-mutant PSEN_complex (activates), DAG-IP3_complex (activates)
   PMID 9495564, PMID 18786602, PMID 9775403, PMID 11494322, PMID 9495564, PMID 9775403
- APP-SORL1-VPS29-VPS35-SNX-VPS26A_complex: level 1 if sa32 = 1 and sa131 = 1; otherwise 0
   inputs: APP_neuron (activates), SORL1 (activates)
   PMID 18332244, PMID 18332244
- APP-APBB1-ABL_complex: level 1 if csa20 = 1 and sa2195 = 1; otherwise 0
   inputs: APP-APBB1_complex (activates), ABL (activates)
   PMID 12927332
- MAC: membrane attack complex_complex: level 1 if sa150 = 1 or sa150 = 1; otherwise 0
   inputs: Microglia Activation_phenotype (activates)
   PMID 10696521, PMID 17900710, PMID 10696521
- APBB1-AICD_complex_neuron: level 1 if csa20 = 1 or sa40 = 1 and sa2247 = 1; otherwise 0
   inputs: APP-APBB1_complex (activates), AICD (activates), APBB1 (activates)
   PMID 17828772, PMID 12927332, PMID 17828772, PMID 12927332
- APP-GAPDH_complex: level 1 if sa32 = 1 and sa2256 = 1; otherwise 0
   inputs: APP_neuron (activates), GAPDH (activates)
- Unknown receptor-Oligomeric AmyloicB_complex: level 1 if sa15 = 1 or sa15 = 1; otherwise 0
   inputs: Unknown receptor_unknown_neuron (sa15) (activates)
   PMID 16880719
- DKK1-KREMEN2-LRP5/6_complex: level 1 if sa1285 = 1; otherwise 0
   inputs: LRP5/6_neuron (sa1285) (activates)
   PMID 19101658, PMID 16307379, PMID 18786602
- NR1H-24-OH-Chol_complex: level 1 if sa202 = 1; otherwise 0
   inputs: 24-OH-Chol_simple_molecule (activates)
   PMID 17116000
- APOE-cholesterol_complex_astrocyte: level 1 if sa194 = 1 and csa29 = 1; otherwise 0
   inputs: acetyl-CoA_simple_molecule_astrocyte (activates), NR1H-24-OH-Chol_complex (activates)
   PMID 17116000, PMID 17116000
- GRIA-glutamate_complex: level 1 if sa2357 = 1; otherwise 0
   inputs: GRIA (activates)
   PMID 16880719, PMID 11494322, PMID 9354812
- PRIM1-PCLB-APEX1-POLD1_complex: level 1 if csa33 = 1 and sa89 = 1; otherwise 0
   inputs: PRIM1-PCLB-APEX1-POLD1-replication origin_complex (activates), AmyloidB_neuron (sa89) (activates)
   PMID 17196375
- NCOA-RXR-RARA-ATRA_complex: level 1 if sa303 = 1 and csa41 = 1; otherwise 0
   inputs: ATRA_simple_molecule (activates), NCOR1-RXR-RARA_complex (activates)
   PMID 18071033
- APAF1-CASP9_complex: level 1 if sa2301 = 0 or sa219 = 1 and sa130 = 1 or sa830 = 1; otherwise 0
   inputs: AKT1_phosphorylated_phosphorylated (inhibits), APAF1 (activates), CYC_neuron (activates), MAPK8_phosphorylated (activates)
   PMID 11227497, PMID 14555243, PMID 15024710, PMID 11227497, PMID 14555243, PMID 15024710
- unknown receptor-sAPPA_complex: level 1 if sa2097 = 1; otherwise 0
   inputs: Unknown receptor_unknown_neuron (sa2097) (activates)
   PMID 9354812
- PRIM-APEX1-POLD1-replication origin_complex: level 1 if csa32 = 1; otherwise 0
   inputs: PRIM1-PCLB-APEX1-POLD1_complex (activates)
   PMID 17196375
- APPBP1-APP_complex: level 1 if sa2246 = 1 and sa32 = 1; otherwise 0
   inputs: APPBP1 (activates), APP_neuron (activates)
- APC-GSK3B-AXIN-CTNNB1_complex: level 1 if csa56 = 1 and csa58 = 0 or csa56 = 1 or csa56 = 1; otherwise 0
   inputs: APC-AXIN-GSK3B-CTNNB1_complex_neuron (csa56) (activates), APC-AXIN-GSK3B-CTNNB1_complex_neuron (csa58) (inhibits)
   PMID 15572177, PMID 10967351, PMID 15649580, PMID 19101658, PMID 15960984, PMID 10899427
- APC-AXIN-GSK3B-CTNNB1_complex_neuron (csa58): level 1 if (sa463 = 1 or sa465 = 1 or sa1448 = 1 or sa1319 = 1 or sa1590 = 1) and csa56 = 1; otherwise 0
   inputs: APC-AXIN-GSK3B-CTNNB1_complex_neuron (csa56) (activates), DVL_phosphorylated (activates), Li+_ion (activates), LGALS1 (activates), PRKC_phosphorylated (activates), ESR1 (activates)
   PMID 15572177, PMID 10967351, PMID 15649580, PMID 19101658, PMID 10899427, PMID 15024710
- APC-AXIN-GSK3B-CTNNB1_complex_neuron (csa56): level 1 if (sa2301 = 1 or sa633 = 1) and csa53 = 1 and sa498 = 1 or csa58 = 1 and sa89 = 1 and sa2301 = 0 and sa1319 = 0; otherwise 0
   inputs: APC-GSK3B-AXIN_complex (activates), CTNNB1_phosphorylated_neuron (sa498) (activates), AKT1_phosphorylated_phosphorylated (activates), PIK3 (activates), APC-AXIN-GSK3B-CTNNB1_complex_neuron (csa58) (activates), AmyloidB_neuron (sa89) (activates), AKT1_phosphorylated_phosphorylated (inhibits), PRKC_phosphorylated (inhibits)
   PMID 15572177, PMID 10967351, PMID 19101658, PMID 15960984, PMID 10899427, PMID 15024710
- TCF-LEF1-CTNNB1_complex: level 1 if sa467 = 1 and csa59 = 1; otherwise 0
   inputs: CTNNB1_nucleus (activates), gro-LEF1-HDAC-TCF_complex (activates)
   PMID 15572177, PMID 10967351, PMID 15649580, PMID 19101658, PMID 11579232, PMID 16307379
- UBE2M-ROC1-UBE2-NEDD8-CUL-SKP1-FBXO_complex: level 1 if csa77 = 1 and csa81 = 1; otherwise 0
   inputs: UBE2M-ROC1-UBE2-UB-NEDD8-CUL-SKP1-FBXO_complex (activates), 26S Proteasome_complex (activates)
   PMID 15192323, PMID 17950927, PMID 11489136
- UBE2M-ROC1-UBE2-UB-NEDD8-CUL-SKP1-FBXO_complex: level 1 if sa506 = 1 and csa64 = 1 or csa84 = 1; otherwise 0
   inputs: NEDD8 (activates), UBA3-APPBP1_complex (activates), UBA1-UB_complex (activates)
   PMID 15192323, PMID 17950927, PMID 11489136, PMID 15192323, PMID 11489136, PMID 15192323
- UBA3-APPBP1_complex: level 1 if sa503 = 1 and sa2246 = 1; otherwise 0
   inputs: UBA3 (activates), APPBP1 (activates)
   PMID 15192323
- CALM-Ca2+_complex: level 1 if sa23 = 1 and sa74 = 1; otherwise 0
   inputs: CALM (activates), Ca2+_ion_neuron (sa74) (activates)
- microtubules_complex: level 1 if sa649 = 1 and sa2348 = 1; otherwise 0
   inputs: TUB_phosphorylated (activates), MAPT _neuron (sa2348) (activates)
   PMID 14555242
- APBB1-KAT5-SET-AICD_complex: level 1 if csa98 = 1 and sa712 = 1; otherwise 0
   inputs: APBB1-AICD_complex_nucleus (activates), KAT5 (activates)
   PMID 17828772, PMID 12927332
- APBB1-AICD-LBP-1-TFCP2-PCBP2_complex: level 1 if csa98 = 1 and csa254 = 1; otherwise 0
   inputs: APBB1-AICD_complex_nucleus (activates), LBP-1-TFCP2-PCBP2_complex (activates)
   PMID 12927332
- NTRK1-NGF_complex_neuron (csa102): level 1 if sa728 = 1; otherwise 0
   inputs: NTRK1 (activates)
   PMID 17404842
- FZD-WNT-LRP5/6_complex: level 1 if csa54 = 1 and csa155 = 0; otherwise 0
   inputs: FZD-LRP5/6-CSNK1A1_complex (activates), DKK1-KREMEN2-LRP5/6_complex (inhibits)
   PMID 15572177, PMID 10967351, PMID 15649580, PMID 19101658, PMID 10899427, PMID 15024710
- NGFR-NGF_complex: level 1 if sa856 = 1; otherwise 0
   inputs: NGFR (activates)
   PMID 16893414, PMID 9775403
- NGFR-AmyloidB_complex: level 1 if sa856 = 1; otherwise 0
   inputs: NGFR (activates)
   PMID 16893414
- TF-Fe_complex: level 1 if sa2086 = 1; otherwise 0
   inputs: TFR (activates)
   PMID 19021541
- TNF-TNFRSF1A-TRADD-TRAF2-RIP_complex: level 1 if csa173 = 1; otherwise 0
   inputs: TNFRSF1A-TRADD-TRAF2-RIP_complex (activates)
   PMID 11579232
- CTNNB1-GSK3B-PRKA-PSEN_complex: level 1 if sa2376 = 1 and csa56 = 1 or csa56 = 1 and sa110 = 1; otherwise 0
   inputs: mutant PSEN (activates), APC-AXIN-GSK3B-CTNNB1_complex_neuron (csa56) (activates), PSEN_endoplasmic reticulum(ER) (activates)
   PMID 10967351, PMID 10899427, PMID 10967351

This is Executable_file_for_Alzheimer_model_BCC (SBML model, repository soli/trap-spaces-as-siphons).

Organism: Homo sapiens (part 2 of 5)